PESARESI_PSAE1-3MUTANT/WS-2_DN
Arabidopsis thaliana, PlantGSEA

Down-regulated in the psae1-3 mutant compared to WS-2 (Table S6 PubmedID:19706797)

Collection: Literature

Genes (127):
- GSTF11 (glutathione S-transferase F11)
- AT3G06035 (Glycoprotein membrane precursor GPI-anchored)
- LSH6 (LIGHT-DEPENDENT SHORT HYPOCOTYLS-like protein (DUF640))
- ISA3 (isoamylase 3)
- ARAB-1 (GDSL-like Lipase/Acylhydrolase superfamily protein)
- SEN1 (Rhodanese/Cell cycle control phosphatase superfamily protein)
- GSTF3 (glutathione S-transferase F3)
- AT5G58390 (Peroxidase superfamily protein)
- AT1G80130 (Tetratricopeptide repeat (TPR)-like superfamily protein)
- 4CL3 (4-coumarate:CoA ligase 3)
- FMO GS-OX3 (flavin-monooxygenase glucosinolate S-oxygenase 3)
- GPT2 (glucose-6-phosphate/phosphate translocator 2)
- AT5G52750 (Heavy metal transport/detoxification superfamily protein)
- DHAR1 (dehydroascorbate reductase)
- NAC036 (NAC domain containing protein 36)
- LSH3 (LIGHT-DEPENDENT SHORT HYPOCOTYLS-like protein (DUF640))
- AT4G15620 (Uncharacterized protein family (UPF0497))
- CSLG1 (cellulose synthase like G1)
- F3H (flavanone 3-hydroxylase)
- HMT3 (homocysteine S-methyltransferase 3)
- OZF1 (CCCH-type zinc finger family protein)
- PPa5 (pyrophosphorylase 5)
- RGL1 (RGA-like 1)
- UF3GT (UDP-glucose:flavonoid 3-o-glucosyltransferase)
- XBAT34 (uncharacterized protein)
- AT5MAT (HXXXD-type acyl-transferase family protein)
- HSP70 (heat shock protein 70)
- AT4G33040 (Thioredoxin superfamily protein)
- UGT73B2 (UDP-glucosyltransferase 73B2)
- AT1G27030 (uncharacterized protein)
- FMO GS-OX1 (flavin-monooxygenase glucosinolate S-oxygenase 1)
- OPR3 (oxophytodienoate-reductase 3)
- AT3G27210 (uncharacterized protein)
- CYP710A2 (cytochrome P450, family 710, subfamily A, polypeptide 2)
- AHP4 (HPT phosphotransmitter 4)
- RFNR2 (root FNR 2)
- MGL (methionine gamma-lyase)
- GSTF12 (glutathione S-transferase phi 12)
- AT3G13980 (SKI/DACH domain protein)
- AT5G11930 (Thioredoxin superfamily protein)
- BGLU18 (beta glucosidase 18)
- AT1G06000 (UDP-Glycosyltransferase superfamily protein)
- ASP4 (aspartate aminotransferase 4)
- NUDT24 (nudix hydrolase homolog 24)
- AT2G17710 (Big1)
- PYD4 (PYRIMIDINE 4)
- PAP1 (production of anthocyanin pigment 1)
- AT5G55450 (Bifunctional inhibitor/lipid-transfer protein/seed storage 2S albumin superfamily protein)
- DR4 (drought-repressed 4)
- AT1G27540 (F-box protein (DUF295))
- AT4G15630 (Uncharacterized protein family (UPF0497))
- AT3G21080 (ABC transporter-like protein)
- CIPK25 (CBL-interacting protein kinase 25)
- AT5G52760 (Copper transport protein family)
- DFR (dihydroflavonol 4-reductase)
- GSTF6 (glutathione S-transferase 6)
- TT4 (Chalcone and stilbene synthase family protein)
- LSU1 (response to low sulfur 1)
- TRX5 (thioredoxin H-type 5)
- BCAT-2 (branched-chain amino acid transaminase 2)
- APL3 (Glucose-1-phosphate adenylyltransferase family protein)
- COR413IM1 (COLD REGULATED 314 INNER MEMBRANE 1)
- AT4G22870 (2-oxoglutarate (2OG) and Fe(II)-dependent oxygenase superfamily protein)
- AT1G68470 (Exostosin family protein)
- FLS1 (flavonol synthase 1)
- ZIP4
- PSAE-1 (Photosystem I reaction centre subunit IV / PsaE protein)
- AT4G11290 (Peroxidase superfamily protein)
- AT4G21650 (Subtilase family protein)
- JAL23 (jacalin-related lectin 23)
- NAS1 (nicotianamine synthase 1)
- AT5G05960 (Bifunctional inhibitor/lipid-transfer protein/seed storage 2S albumin superfamily protein)
- TSA1 (TSK-associating protein 1)
- IMS2 (2-isopropylmalate synthase 2)
- CYP708A3 (cytochrome P450, family 708, subfamily A, polypeptide 3)
- AT4G22490 (Bifunctional inhibitor/lipid-transfer protein/seed storage 2S albumin superfamily protein)
- AT4G19430 (uncharacterized protein)
- NF-YC2 (nuclear factor Y, subunit C2)
- CHIL (Chalcone-flavanone isomerase family protein)
- XTH9 (xyloglucan endotransglucosylase/hydrolase 9)
- AT2G41410 (Calcium-binding EF-hand family protein)
- AT1G73040 (Mannose-binding lectin superfamily protein)
- PR5 (pathogenesis-related protein 5)
- MLP423 (MLP-like protein 423)
- AT1G67360 (Rubber elongation factor protein (REF))
- AT1G62480 (Vacuolar calcium-binding protein-like protein)
- AT5G22460 (alpha/beta-Hydrolases superfamily protein)
- AT5G59680 (Leucine-rich repeat protein kinase family protein)
- AT5G06610 (lipase (DUF620))
- BGL2 (beta-1,3-glucanase 2)
- GolS2 (galactinol synthase 2)
- GH9B8 (glycosyl hydrolase 9B8)
- TPS5 (trehalose phosphatase/synthase 5)
- AT5G22580 (Stress responsive A/B Barrel Domain-containing protein)
- MGDC (monogalactosyldiacylglycerol synthase type C)
- AT1G03495 (HXXXD-type acyl-transferase family protein)
- AT2G46640 (NAD-dependent protein deacetylase HST1-like protein)
- RHA2B (RING-H2 finger protein 2B)
- AT3G23090 (TPX2 (targeting protein for Xklp2) protein family)
- AT1G21440 (Phosphoenolpyruvate carboxylase family protein)
- PHT4;5 (phosphate transporter 4;5)
- GAMMA-VPE (gamma vacuolar processing enzyme)
- TUB1 (tubulin beta-1 chain)
- AT4G38340 (Plant regulator RWP-RK family protein)
- JR1 (Mannose-binding lectin superfamily protein)
- AT1G11210 (cotton fiber protein, putative (DUF761))
- OMTF3 (S-adenosyl-L-methionine-dependent methyltransferases superfamily protein)
- GolS1 (galactinol synthase 1)
- XGD1 (xylogalacturonan deficient 1)
- BETA-VPE (beta vacuolar processing enzyme)
- HPL1 (hydroperoxide lyase 1)
- UGT84A2 (UDP-Glycosyltransferase superfamily protein)
- AT3G46770 (AP2/B3-like transcriptional factor family protein)
- PME61 (pectin methylesterase 61)
- AT4G14090 (UDP-Glycosyltransferase superfamily protein)
- PMSR2 (peptidemethionine sulfoxide reductase 2)
- XTH24 (xyloglucan endotransglucosylase/hydrolase 24)
- AT1G77960 (repressor ROX1-like protein)
- PGDH (D-3-phosphoglycerate dehydrogenase)
- GRP3S (glycine-rich protein 3 short isoform)
- MYB90 (myb domain protein 90)
- TRM24 (uncharacterized protein)
- AT3G15650 (alpha/beta-Hydrolases superfamily protein)
- AT5G18130 (uncharacterized protein)
- ATSDI1 (Tetratricopeptide repeat (TPR)-like superfamily protein)
- GBF6 (G-box binding factor 6)
- AT2G22900 (Galactosyl transferase GMA12/MNN10 family protein)
